Organism: Homo sapiens

Steps in order:

1. Binding
Equation: EGFR [integral component of plasma membrane] + EGF [extracellular] -> EGF:EGFR [plasma membrane]
Where:
  EGFR: family of Homo sapiens EGFR; Caenorhabditis elegans let-23; Drosophila melanogaster Egfr
  EGF: any of EGF
  EGF:EGFR = complex of EGFR, EGF
PMID: 15110798
Leads to: step 2

2. Binding
Equation: EGF:EGFR + EGF:EGFR -> EGF:EGFR dimer
Takes place in: plasma membrane
Where:
  EGF:EGFR dimer = complex of EGF:EGFR, EGF:EGFR
PMID: 15110798
Leads to: step 3

3. Autophosphorylation
Equation: EGFR -> EGFR_p {phosphorylated}
Takes place in: integral component of plasma membrane
Where:
  EGFR_p: family of Homo sapiens EGFR; Caenorhabditis elegans let-23; Drosophila melanogaster Egfr
PMID: 15110798
Leads to: step 7, step 4

4. Binding
Equation: Shc [extrinsic component of cytoplasmic side of plasma membrane] + EGFR_p {phosphorylated} [integral component of plasma membrane] -> (EGF:EGFR_p):Shc [extrinsic component of cytoplasmic side of plasma membrane]
Where:
  Shc: any of SHC3, SHC1, SHC2
  (EGF:EGFR_p):Shc = complex of EGF:EGFR_p, Shc
  EGF:EGFR_p = complex of EGF, EGFR_p {phosphorylated}
PMID: 15110798
Leads to: step 5

5. Phosphorylation reaction
Equation: Shc -> Shc_p {phosphorylated}
Takes place in: extrinsic component of cytoplasmic side of plasma membrane
Enzyme or catalyst: EGFR_p {phosphorylated} [integral component of plasma membrane]
Where:
  Shc_p: any of SHC3, SHC1, SHC2
PMID: 15110798
Leads to: step 8

6. Binding
Equation: Grb2 + Sos -> Grb2:Sos {form 1}
Takes place in: cytosol
Where:
  Grb2: family of Homo sapiens GRB2; Caenorhabditis elegans sem-5; Drosophila melanogaster drk; Mus musculus Grb2; Xenopus laevis grb2.L
  Sos: family of Homo sapiens SOS1, SOS2; Caenorhabditis elegans sos-1; Drosophila melanogaster Sos
  Grb2:Sos {form 1} = complex of Grb2, Sos
PMID: 15110798
Leads to: step 7

7. Binding
Equation: Grb2:Sos {form 1} [cytosol] + EGF:EGFR_p [plasma membrane] -> (EGF:EGFR_p):(Grb2:Sos) [plasma membrane]
Where:
  (EGF:EGFR_p):(Grb2:Sos) = complex of EGF:EGFR_p, Grb2:Sos {form 1}
PMID: 15110798
Leads to: step 8, step 9

8. Binding
Equation: Shc_p {phosphorylated} + Grb2:Sos {form 1} -> Shc_p:(Grb2:Sos)
Takes place in: extrinsic component of cytoplasmic side of plasma membrane
Where:
  Shc_p:(Grb2:Sos) = complex of Shc_p {phosphorylated}, Grb2:Sos {form 1}
PMID: 15110798
Leads to: step 9

9. Binding
Equation: Sos + Ras -> Sos:Ras
Takes place in: extrinsic component of cytoplasmic side of plasma membrane
Where:
  Ras: family of Homo sapiens KRAS, HRAS, NRAS; Caenorhabditis elegans let-60; Drosophila melanogaster Ras85D
  Sos:Ras = complex of Ras, Sos
PMID: 15110798
Leads to: step 10

10. Gdp-gtp exchange
Equation: Ras:GDP {form 1} -> Ras:GTP {form 1}
Takes place in: extrinsic component of cytoplasmic side of plasma membrane
Regulated by: Sos
Where:
  Ras:GDP {form 1} = complex of GDP, Ras
  Ras:GTP {form 1} = complex of Ras, GTP
PMID: 15110798
Leads to: step 11, step 12

11. Activation
Equation: MEKK1 -> MEKK1_act
Takes place in: cytosol
Regulated by: Ras:GTP {form 1} [extrinsic component of cytoplasmic side of plasma membrane]
Where:
  MEKK1: any of MAP3K1
  MEKK1_act: any of MAP3K1

12. Activation
Equation: RAF1 -> RAF1_act
Takes place in: cytosol
Regulated by: Ras:GTP {form 1} [extrinsic component of cytoplasmic side of plasma membrane]
Where:
  RAF1: any of RAF1
  RAF1_act: any of RAF1

Members (sub-pathways included) (21): EGF, EGFR, ELK1, GRB2, HRAS, JUN, KRAS, MAP2K1, MAP2K2, MAP2K4, MAP3K1, MAPK1, MAPK3, MAPK8, NRAS, RAF1, SHC1, SHC2, SHC3, SOS1, SOS2
Caenorhabditis elegans genes: let-23, let-60, mek-2, mpk-1, sem-5, sos-1
Drosophila melanogaster genes: Dsor1, Egfr, Ras85D, Sos, drk, rl
Mus musculus genes: Grb2
Xenopus laevis genes: grb2.L

Name of the pathway: EGF signaling pathway ( EGF signaling pathway Diagram )
INOH (Pathway Commons 12) MI0022848; GO: epidermal growth factor receptor signaling pathway (GO:0007173)

Contains the pathways:
- ERK cascade ( EGF signaling pathway Diagram )
- JNK cascade ( EGF signaling pathway Diagram )

PMID: 15110798